Caption: Changes in the characteristic metabolites and DEGs in the synthesis pathway of amino acids, phenolic acids, and flavonol derivatives. Color indicates the change in related substances from 30 DAA to 90 DAA; red indicates increased, green indicates decreased, and blue indicates both increased and decreased.
Paper: Metabolomics Combined with Transcriptomics Analysis Revealed the Amino Acids, Phenolic Acids, and Flavonol Derivatives Biosynthesis Network in Developing Rosa roxburghii Fruit. Nanyu Li, et al. Foods. 2022 Jun;11(11):1639. PMC9180193, F6
Pathway figure: Metabolomics Combined with Transcriptomics Analysis Revealed the Amino Acids, Phenolic Acids, and Flavonol Derivatives Biosynthesis Network in Developing Rosa roxburghii Fruit
